# Pcdha12
Organism: Mus musculus

Ligands in cell-cell communication lists:
1. Pcdha12: listed by CellChatDB v2; PCDH signalling; cell-cell contact; PMID 35253643, 32694982
2. Pcdhgb1: listed by NicheNet v1; predicted